Organism: Yersinia pestis bv. Antiqua (strain Nepal516)

Sub-pathway: L-methionine from L-homocysteine (MetE route)
Step 1 of 1: 5-methyltetrahydropteroyltriglutamate--homocysteine methyltransferase, gene metE (YPN_0176), UniProt Q1CNC1, EC 2.1.1.14
  5-methyltetrahydropteroyltri-L-glutamate + L-homocysteine = tetrahydropteroyltri-L-glutamate + L-methionine [RHEA:21196]
  Cofactors: Zn(2+)
  Evidence for the pathway: by sequence model

Sub-pathway: O-succinyl-L-homoserine from L-homoserine
Step 1 of 1: Homoserine O-succinyltransferase, gene metAS (YPN_0012), UniProt Q1CNT5, EC 2.3.1.46
  L-homoserine + succinyl-CoA = O-succinyl-L-homoserine + CoA [RHEA:22008]
  Location: Cytoplasm
  Evidence for the pathway: by sequence model

Pathway: L-methionine biosynthesis via de novo pathway (amino-acid biosynthesis) in Yersinia pestis bv. Antiqua (strain Nepal516).
